A biosynthetic gene cluster
Organism: Streptomyces sp. CNQ525 (NCBI taxon 418855)
Biosynthetic class: terpene
Locus: EF397639.1
Annotation: completeness unknown, quality questionable.

Genes, in cluster order
- NapT5 (ABS50474.1): putative mevalonate decarboxylase
- NapT6 (ABS50475.1): putative mevalonate kinase
- napU1 (ABS50476.1): NapU1
- napU2 (ABS50477.1): NapU2
- NapB1 (ABS50478.1): putative THNS. predicted role: biosynthetic; domains Chal_sti_synt_N, Chal_sti_synt_C
- NapB2 (ABS50479.1): putative monooxygenase
- NapB3 (ABS50480.1): putative pyridoxal phosphate. predicted role: biosynthetic, additional; domain order Aminotran_1_2
- NapB4 (ABS50481.1): putative acyl-CoA synthase. predicted role: biosynthetic, additional; domain order AMP-binding
- NapT7 (ABS50482.1): putative polyprenyl synthase. predicted role: biosynthetic; domains NapT7
- NapR1 (ABS50483.1): putative regulatory protein. predicted role: regulatory
- NapR2 (ABS50484.1): putative sodium transporter. predicted role: transport
- NapR3 (ABS50485.1): putative transcription regulator. predicted role: regulatory
- NapH1 (ABS50486.1): putative vanadium chloroperoxidase
- NapU3 (ABS50487.1): hypothetical protein
- NapH2 (ABS50488.1): putative FADH2 dependent halogenase. predicted role: biosynthetic, additional; domains DAO, Trp_halogenase
- NapT8 (ABS50489.1): putative prenyltransferase. predicted role: biosynthetic; domains orf2_PTase
- NapT9 (ABS50490.1): putative prenyltransferase. predicted role: biosynthetic; domains orf2_PTase
- NapH3 (ABS50491.1): putative vanadium chloroperoxidase
- NapH4 (ABS50492.1): putative vanadium chloroperoxidase
- NapB5 (ABS50493.1): putative methyltransferase. predicted role: biosynthetic, additional
- NapR4 (ABS50494.1): putative transporter. predicted role: transport
- NapR5 (ABS50495.1): putative efflux protein. predicted role: transport
- NapR6 (ABS50496.1): putative efflux protein. predicted role: transport
- NapR7 (ABS50497.1): putative transcription regulator. predicted role: regulatory
- NapR8 (ABS50498.1): putative regulatory protein. predicted role: regulatory
- NapU4 (ABS50499.1): hypothetical protein

References: PMID 17392281, doi:10.1021/np058011z

This cluster makes napyradiomycin (MIBiG BGC0000652).

Compounds
- napyradiomycin: C25H30Cl2O5, 480.1470 Da; SMILES CC(=CCC/C(=C/C[C@]12C(=O)C3=CC(=CC(=C3C(=O)[C@]1(C[C@H](C(O2)(C)C)Cl)Cl)O)O)/C)C; bioactivity: antibacterial; structure evidence: NMR [doi:10.1021/np058011z]; database ids pubchem:6438953